MNXR144644: phosphatidate kinase, yeast-specific

Reaction: 100 ATP + Phosphatidate, yeast-specific = 100 ADP + diacylglycerol-pyrophosphate
Not balanced or not checked.
Compounds:
- ATP (MNXM3; chebi:30616), C10H12N5O13P3, charge -4, SMILES NC1=NC=NC2=C1N=CN2[C@@H]1O[C@H](COP(=O)([O-])OP(=O)([O-])OP(=O)([O-])[O-])[C@@H](O)[C@H]1O
- Phosphatidate, yeast-specific (MNXM90650; seedM:cpd15276)
- ADP (MNXM40333; chebi:456216), C10H12N5O10P2, charge -3, SMILES NC1=NC=NC2=C1N=CN2[C@@H]1O[C@H](COP(=O)([O-])OP(=O)([O-])[O-])[C@@H](O)[C@H]1O
- diacylglycerol-pyrophosphate (MNXM91563; seedM:cpd15229)

The same reaction in each source database:
- ModelSEED rxn09544 (phosphatidate kinase, yeast-specific; PAK_SC): ATP + 0.01 Phosphatidate, yeast-specific = ADP + 0.01 diacylglycerol-pyrophosphate
